Pathway: phosphatidylglycerol biosynthesis
Organism: Shigella dysenteriae serotype 1 (strain Sd197)

Class: Phospholipid metabolism

Sub-pathway: phosphatidylglycerol from CDP-diacylglycerol
Step 1 of 2: CDP-diacylglycerol--glycerol-3-phosphate 3-phosphatidyltransferase, gene pgsA (SDY_1106), UniProt Q32HD9, EC 2.7.8.5
  a CDP-1,2-diacyl-sn-glycerol + sn-glycerol 3-phosphate = a 1,2-diacyl-sn-glycero-3-phospho-(1'-sn-glycero-3'-phosphate) + CMP + H(+) [RHEA:12593]
  Location: Cell inner membrane; Multi-pass membrane protein
  Evidence for the pathway: by sequence model
